DUMP biosynthesis in Candida albicans (strain WO-1) (Yeast)

Class: Pyrimidine metabolism

Sub-pathway: dUMP from dCTP (dUTP route)
Step 2 of 2: Deoxyuridine 5'-triphosphate nucleotidohydrolase, gene DUT1, UniProt C4YFC7, EC 3.6.1.23
  dUTP + H2O => dUMP + diphosphate + H(+) [RHEA:10248]
  Cofactors: Mg(2+)
